Pathway figure: GPCR-modulated channel activity in pituitary cells
Paper: Ion Channels and Signaling in the Pituitary Gland. Stanko S. Stojilkovic, et al. Endocr Rev. 2010 Dec;31(6):845-915. PMC3365841, F16
Automatic matches of the figure's words to Homo sapiens gene names (unchecked): GHRH, CRH, VIP, TRH, ERG, NACA2

Caption: GPCR-modulated channel activity in pituitary cells. GPCRs expressed in pituitary cells regulate numerous voltage-gated channels through intracellular messengers. Top panel shows agonists that activate GPCRs in mammalian cells. Red letters indicate the principal regulators of pituitary functions, and black letters indicate agonists that modulate pituitary cell function. Note that only somatotrophs utilize all three signaling pathways and that lactotroph function is regulated by numerous Gi and Gq/11-coupled receptors. Melatonin receptors are present only in neonatal pituitary gonadotrophs. Bottom panel shows channels expressed in pituitary cells in which gating is affected by an intracellular messenger. The nature of Nab current is unknown at the present time, as well as the Na+-conducting channel that is phosphorylated by PKA. It has also not been clarified whether inhibition of erg and M current accounts for agonist-induced depolarization of cells and sustained stimulation. The operation of the STIM/Orai pathway in pituitary cells has not been established.
